Pathway figure: General organization of mitochondrial electron transfer chain and the formation of O2 species are modulated by NO
Paper: Mitochondrial Regulation of Cell Cycle and Proliferation. Valeria Gabriela Antico Arciuch, et al. Antioxid Redox Signal. 2012 May 15;16(10):1150-1180. PMC3315176, F1

Caption: General organization of mitochondrial electron transfer chain and the formation of O2 species are modulated by NO. Electrons from reduced metabolites from the intermediary metabolism and tricarboxylic cycle enter the respiratory chain as NADH (to NADH dehydrogenase at complex I) or from succinate (to succinate dehydrogenase at complex II) and lead to a two-step reduction of reduced ubiquinol (to semiubiquinone, and ubiquinone). This sequential pathway finally reduces O2 to water and, depending on electron entrance, extrudes two or three protons that creates an inner membrane potential and re-enter by ATP synthase with dissipation of energy and formation of ATP. From a low to high concentration, NO progressively inhibits cytochrome oxidase, complex II-III, and complex I. Myx, myxothiazole; AA, antimycin A; FeS, Fe sulfur complex; Cyt, cytochrome; SUCC, succinate; FUM, fumarate.
